MNXR188944: Tyrosine lyase

Reaction: 5'-deoxyadenosine (MNXM1103313) + 2-iminoacetate (MNXM1984) + NADP(+) (MNXM5) + L-methionine (MNXM738804) + 4-methylphenol (MNXM828) = S-adenosyl-L-methionine (MNXM1363767) + NADPH (MNXM738702) + L-tyrosine (MNXM76)
Mass and charge balanced.
Compounds:
- 5'-deoxyadenosine (MNXM1103313; chebi:17319), C10H13N5O3, charge 0, SMILES C[C@H]1O[C@@H](N2C=NC3=C2N=CN=C3N)[C@H](O)[C@@H]1O
- 2-iminoacetate (MNXM1984; chebi:77846), C2H3NO2, charge 0, SMILES [NH2+]=CC(=O)[O-]
- NADP(+) (MNXM5; chebi:58349), C21H25N7O17P3, charge -3, SMILES NC(=O)C1=CC=C[N+]([C@@H]2O[C@H](COP(=O)([O-])OP(=O)([O-])OC[C@H]3O[C@@H](N4C=NC5=C4N=CN=C5N)[C@H](OP(=O)([O-])[O-])[C@@H]3O)[C@@H](O)[C@H]2O)=C1
- L-methionine (MNXM738804; chebi:57844), C5H11NO2S, charge 0, SMILES CSCC[C@H]([NH3+])C(=O)[O-]
- 4-methylphenol (MNXM828; chebi:17847), C7H8O, charge 0, SMILES CC1=CC=C(O)C=C1
- S-adenosyl-L-methionine (MNXM1363767; chebi:59789), C15H23N6O5S, charge 1, SMILES C[S+](CC[C@H]([NH3+])C(=O)[O-])C[C@H]1O[C@@H](N2C=NC3=C2N=CN=C3N)[C@H](O)[C@@H]1O
- NADPH (MNXM738702; chebi:57783), C21H26N7O17P3, charge -4, SMILES NC(=O)C1=CN([C@@H]2O[C@H](COP(=O)([O-])OP(=O)([O-])OC[C@H]3O[C@@H](N4C=NC5=C4N=CN=C5N)[C@H](OP(=O)([O-])[O-])[C@@H]3O)[C@@H](O)[C@H]2O)C=CC1
- L-tyrosine (MNXM76; chebi:58315), C9H11NO3, charge 0, SMILES [NH3+][C@@H](CC1=CC=C(O)C=C1)C(=O)[O-]
EC numbers: 4.1.99.19 (2-iminoacetate synthase)

The same reaction in each source database:
- BiGG TYRL (Tyrosine lyase): P-Cresol + 5'-Deoxyadenosine + Dehydroglycine + H+ + L-Methionine + Nicotinamide adenine dinucleotide phosphate = S-Adenosyl-L-methionine + Nicotinamide adenine dinucleotide phosphate - reduced + L-Tyrosine
- MetaCyc RXN-11319: S-adenosyl-L-methionine + L-tyrosine + NADPH => 2-iminoacetate + 4-methylphenol + 5'-deoxyadenosine + L-methionine + NADP+ + H+
- Rhea 26361: L-tyrosine + S-adenosyl-L-methionine + NADPH = 2-iminoacetate + 4-methylphenol + 5'-deoxyadenosine + L-methionine + NADP(+)
- ModelSEED rxn42709: NADPH + S-Adenosyl-L-methionine + L-Tyrosine = NADP + L-Methionine + p-Cresol + 5'-Deoxyadenosine + Iminoglycine
